DUMP biosynthesis in Xanthomonas campestris pv. campestris (strain B100)

Class: Pyrimidine metabolism

Sub-pathway: dUMP from dCTP (dUTP route)
Step 1 of 2: dCTP deaminase, gene dcd (xcc-b100_1591), UniProt B0RR56, EC 3.5.4.13
  dCTP + H2O + H(+) = dUTP + NH4(+) [RHEA:22680]
  Evidence for the pathway: by sequence model
Step 2 of 2: Deoxyuridine 5'-triphosphate nucleotidohydrolase, gene dut (xcc-b100_4042), UniProt B0RXM3, EC 3.6.1.23
  dUTP + H2O = dUMP + diphosphate + H(+) [RHEA:10248]
  Cofactors: Mg(2+)
  Function: This enzyme is involved in nucleotide metabolism: it produces dUMP, the immediate precursor of thymidine nucleotides and it decreases the intracellular concentration of dUTP so that uracil cannot be incorporated into DNA.
  Evidence for the pathway: by sequence model
